Organism: Manduca sexta (Tobacco hawkmoth) (Tobacco hornworm)

Member: Cytochrome c oxidase subunit 5A, mitochondrial, gene COVA, UniProt O61694
  Location: Mitochondrion inner membrane; Peripheral membrane protein; Matrix side
  Function: Component of the cytochrome c oxidase, the last enzyme in the mitochondrial electron transport chain which drives oxidative phosphorylation. The respiratory chain contains 3 multisubunit complexes succinate dehydrogenase (complex II, CII), ubiquinol-cytochrome c oxidoreductase (cytochrome b-c1 complex, complex III, CIII) and cytochrome c oxidase (complex IV, CIV), that cooperate to transfer electrons derived from NADH and succinate to molecular oxygen, creating an electrochemical gradient over the inner membrane that drives transmembrane transport and the ATP synthase. Cytochrome c oxidase is the component of the respiratory chain that catalyzes the reduction of oxygen to water. Electrons originating from reduced cytochrome c in the intermembrane space (IMS) are transferred via the dinuclear copper A center (CU(A)) of subunit 2 and heme A of subunit 1 to the active site in subunit 1, a binuclear center (BNC) formed by heme A3 and copper B (CU(B)). The BNC reduces molecular oxygen to 2 water molecules using 4 electrons from cytochrome c in the IMS and 4 protons from the mitochondrial matrix.
  Evidence for the pathway: by similarity

Pathway: oxidative phosphorylation (energy metabolism) in Manduca sexta (Tobacco hawkmoth) (Tobacco hornworm).
